A human gene variant entry

[Variations]
  mutations; OmimVar: 264900

[Networks]
  Coagulation cascade (nt06514)

[Diseases]
  Factor XI deficiency (H00938)

This variant is F11 mutation.
KEGG variant 2160v1, Homo sapiens
Type: Loss of function
Gene: F11  coagulation factor XI

[References]
  Seligsohn U. Factor XI deficiency in humans. J Thromb Haemost 7 Suppl 1:84-7 (2009) doi:10.1111/j.1538-7836.2009.03395.x
